Organism: Caenorhabditis elegans

Steps in order:

Reaction 1: Binding
Equation: Daf-16 [nucleus] + Daf-16 target gene [chromatin] -> Daf-16:Daf-16 target gene [nucleus]
Where:
  Daf-16 target gene = complex of coding region (IGS_0000077) (DNA), TF_binding_site (IGS_0000056) (DNA)
  Daf-16:Daf-16 target gene = complex of Daf-16, Daf-16 target gene
References, PMID: 19159343, 16839734
Followed by: step 2

Reaction 2: Transcription
Template: coding region (IGS_0000077) (DNA) [chromatin]
Product: mRNA (IGS_0000040) [nucleus]
References, PMID: 19159343, 16839734

Participating genes (1): daf-16
Homo sapiens genes: IGS_0000040, IGS_0000056, IGS_0000077

These steps make up the pathway: Gene expression by Daf-16 ( Insulin receptor signaling (C. elegans) )
INOH (Pathway Commons 12) MI0033997

References, PMID: 19159343, 16839734